Regulator: SEPTIN7
Type: protein
Organism: Homo sapiens
Identifier: Q16181
Protein name: Septin-7

Targets:
SEPTIN7 up-regulates the activity of CENPE by binding. PMID 18460473
SEPTIN7 is a component of SEPT6/SEPT7 (complex). PMID 16914550